One subsystem of Moore2023 - Gloeocapsopsis dulcis model  (BioModels MODEL2303050001), a genome-scale metabolic model of Gloeocapsopsis dulcis: 4 reactions.
The model assigns no subsystems; reactions are grouped by the KEGG pathway of their KEGG reaction, so a group may be only a fragment of its pathway.

1. 4-aminobutanal:NAD+ 1-oxidoreductase, EC 1.2.1.3, 1.2.1.-, 1.2.1.19
   H2O + NAD + 4-Aminobutanal => NADH + 2 H+ + GABA  (cytosol)
   Rhea 19106, 19108; KEGG R02549; MetaNetX MNXR95191

2. L-aspartate 1-carboxy-lyase (beta-alanine-forming), EC 4.1.1.11, 4.1.1.15
   L-Aspartate + H+ => CO2 + beta-Alanine  (cytosol)
   Rhea 19498, 19500; KEGG R00489; MetaNetX MNXR96077

3. (R)-Pantoate:beta-alanine ligase (AMP-forming), EC 6.3.2.1
   ATP + beta-Alanine + Pantoate => PPi + AMP + 2 H+ + PAN  (cytosol)
   Rhea 10913, 10915; KEGG R02473; MetaNetX MNXR102345, MNXR141944

4. 3-aminopropanal:NAD+ oxidoreductase, EC 1.2.1.3, 1.2.1.5, 1.2.1.-, 1.2.1.19
   NADH + 2 H+ + beta-Alanine <=> H2O + NAD + 3-Aminopropanal  (cytosol)
   Rhea 30698; KEGG R00904; MetaNetX MNXR95748

Subsystem: beta-Alanine metabolism